# shoot apical meristem, shoot apex

Organism: Zea_mays
Source: GreenCells
Tissue: shoot apex

Published markers (7):
- Zm00001d037317: fea4; pcmdb
- Zm00001d044327:  -; pcmdb
- Zm00001d033624: lox4; pcmdb
- Zm00001d011704: rbap1; pcmdb
- Zm00001d040090:  -; pcmdb
- Zm00001d033859:  -; pcmdb
- Zm00001d023646:  -; pcmdb
